Regulon: zraR regulon
Species: Escherichia coli K-12 MG1655
Database: CoryneRegNet 7
Regulator gene: b4004, DNA-binding transcriptional activator ZraR

Activated targets (3):
Operon starting at b4003
  - zraR (b4004), DNA-binding transcriptional activator ZraR: experimental (RegulonDB)
  - zraS (b4003), sensor histidine kinase ZraS: site GCGAGTCATTTTTACTC and GAGTAAAAATGACTCGC, experimental (RegulonDB)
- zraP (b4002), signaling pathway modulator ZraP: site GCGAGTCATTTTTACTC and GAGTAAAAATGACTCGC, experimental (RegulonDB)
